SFN: pathway-derived functional interactions
Reactome functional interaction network. Organism: Homo sapiens.

- SFN acts on [activation, same complex, shared input] LNPEP, MAP2K1, MAP2K2.
- SFN acts on [activation] CRTC2, SLC2A4, TP63, VAMP2.
- SFN acts on and is acted on by [activation, same complex, shared input] KSR1.
- SFN acts on and is acted on by [activation] MAPK1, MAPK3.
- SFN inhibits (-) [inhibition, same complex, shared input] TSC2.
- SFN is acted on by [activation, same complex, same reaction, shared input] BRAF, RAF1.
- SFN is acted on by [activation] AKT1, CSNK1A1, CSNK1D, CSNK1E, CSNK1G1, CSNK1G2, CSNK1G3, HRAS, KRAS, NRAS, PIN1, PPP2CA, PPP2R1A, PPP2R2A, PPP2R2B, PRKCA, RAN, XPO1.
- SFN is acted on by [catalysis] PPP3CC, PPP3R1.
- SFN is acted on by [expression control] TP53.
- SFN is functionally linked, without direction, to [same complex, same reaction, shared input] CDK8, DDIT4.
- SFN is functionally linked, without direction, to [same complex, shared input] AKT1S1, BAD, BAX, CBY1, CCNB1, CDC2, CDC25B, CDC25C, CDK1, CDK2, CDK3, CDK4, CDK6, CDK7, CDKN1B, CTNNB1, DEPTOR, FKBP5, FOXO1, FOXO3, FOXO4, HSP90AA1, ITGA6, ITGB4, MLST8, MST1, MST1R, MTOR, NR3C1, RPTOR, SIK1, SIK3, SNCA, TBC1D1.
- SFN is functionally linked, without direction, to [same complex] CALM3, TSC1.
- SFN is functionally linked, without direction, to [shared input] KPNA1, YWHAB, YWHAE, YWHAG, YWHAH, YWHAQ, YWHAZ.
- SFN is inhibited by (-) [inhibition, same complex, shared input] TBC1D4.